Reaction: N,N-Dihydroxy-L-tyrosine <-> H2O + CO2 + (Z)-4-Hydroxyphenylacetaldehyde-oxime (SABIO-RK)